Lithium Carbonate
Mus musculus, Comparative Toxicogenomics Database, MeSH D016651

Lithium Carbonate results in increased expression of protein:
- Casp1, Casp3, Casp6, Casp7, Casp9, Il1b, Nlrp3, Pycard, Tnf (PMID 34984798)
- Pla2g4a (PMID 17594078)

Lithium Carbonate results in increased expression of mRNA:
- Il1b, Tnf (PMID 34984798)
- Pla2g4a (PMID 17594078)

Lithium Carbonate results in increased phosphorylation of protein:
- Nfkbia, Rela (PMID 34984798)

Lithium Carbonate results in decreased activity of protein:
- Cat (PMID 34984798)

Effects on cell and tissue processes:
- Lithium Carbonate results in decreased cell redox homeostasis, in Kidney (PMID 34984798)
- [Lithium Carbonate results in decreased cell redox homeostasis] which results in decreased abundance of Antioxidants, in Kidney (PMID 34984798)
- Lithium Carbonate results in decreased creatinine metabolic process, in Serum (PMID 34984798)
- [Lithium Carbonate results in decreased creatinine metabolic process] which results in increased abundance of Creatinine, in Serum (PMID 34984798)
- Lithium Carbonate results in increased lipid oxidation, in Kidney (PMID 34984798)
- [Lithium Carbonate results in increased lipid oxidation] which results in increased abundance of Malondialdehyde, in Kidney (PMID 34984798)
- Lithium Carbonate results in increased negative regulation of glutathione peroxidase activity, in Kidney (PMID 34984798)
- Lithium Carbonate results in increased negative regulation of superoxide dismutase activity, in Kidney (PMID 34984798)
- Lithium Carbonate results in increased positive regulation of apoptotic process, in Kidney (PMID 34984798)
- Lithium Carbonate results in increased positive regulation of apoptotic process, in Kidney, Epithelial Cells, Cell Line, Transformed (PMID 34984798)
- Lithium Carbonate results in increased positive regulation of inflammatory response, in Kidney, Epithelial Cells, Cell Line, Transformed (PMID 34984798)
- Lithium Carbonate results in increased positive regulation of NLRP3 inflammasome complex assembly, in Kidney (PMID 34984798)
- Lithium Carbonate results in increased positive regulation of NLRP3 inflammasome complex assembly, in Kidney, Epithelial Cells, Cell Line, Transformed (PMID 34984798)
- Lithium Carbonate results in increased positive regulation of reactive oxygen species biosynthetic process, in Kidney (PMID 34984798)
- Lithium Carbonate results in increased positive regulation of reactive oxygen species biosynthetic process, in Kidney, Epithelial Cells, Cell Line, Transformed (PMID 34984798)
- Lithium Carbonate results in increased pyroptosis, in Kidney, Epithelial Cells, Cell Line, Transformed (PMID 34984798)
- Lithium Carbonate results in decreased urate metabolic process, in Serum (PMID 34984798)
- [Lithium Carbonate results in decreased urate metabolic process] which results in increased abundance of Urea, in Serum (PMID 34984798)
